Organism: Bos taurus
Type: enzyme
General function: Involved in protein binding

Associated metabolites
D-Glucose

Protein: Kruppel-like factor 15 (UniProt Q6UNK6, BMDBP02159)